TATDN2 (Homo sapiens): relations recorded in Comparative Toxicogenomics Database
Gene-to-gene relations here were derived automatically, often by joining two papers through a shared chemical. They need not mean that one gene acts on the other.

TATDN2 has its expression controlled by INS [PMID 28628672].
TATDN2 is affected by 17beta-estradiol [PMID 31614463]; 3-isobutyl-1-methyl-7H-xanthine [PMID 28628672]; FR900359 [PMID 37730182]; Resveratrol [PMID 23557933]; atrazine [PMID 22378314]; benzo[a]pyrene [PMID 27901495]; bisphenol A [PMID 25047013, 25181051, 31601247]; bisphenol F [PMID 28628672]; caffeine [PMID 35688186]; copper(II) sulfate [PMID 19549813]; coumestrol [PMID 19167446]; dexamethasone [PMID 28628672]; diethyl maleate [PMID 33545341]; indometacin [PMID 28628672]; sodium arsenite [PMID 29319823].